PSPH (Homo sapiens): relations recorded in HumanCyc
Pathway Commons derived these pairs by rule from the database's reactions. Any PMIDs belong to those reactions, and may not test the pair.

PSPH catalyses a step that precedes the step catalysed by AGXT [PMID 6783036, 9188776, 12213811]; CBS [PMID 681363, 6456763, 9188776, 10052942, 11524006, 12213811 and 1 more]; PTDSS1 [PMID 9188776, 9573387, 9642289, 12213811, 19014349]; PTDSS2 [PMID 9188776, 9573387, 9642289, 12213811, 19014349]; SARS1 [PMID 7540217, 8890909, 9188776, 9431993, 9637248, 12213811]; SARS2 [PMID 9188776, 12213811]; SDS [PMID 2674117, 9188776, 9573387, 12213811, 18342636]; SDSL [PMID 9188776, 12213811, 18342636]; SPTLC1 [PMID 9188776, 9363775, 9573387, 10722674, 12213811, 17023427 and 10 more]; SPTLC2 [PMID 9188776, 9363775, 9573387, 10722674, 12213811, 17023427 and 10 more]; SPTLC3 [PMID 9188776, 9363775, 10722674, 12213811, 17023427, 17331073 and 9 more]; SPTSSA [PMID 9188776, 9363775, 10722674, 12213811, 17023427, 17331073 and 9 more]; SRR [PMID 9188776, 11054547, 12213811, 12393813, 15193426, 15536068 and 2 more].